MNXR168843: reaction in the MetaNetX namespace

Reaction: a 5'-end (5'-triphosphoguanosine)-(purine-ribonucleoside) in mRNA + diphosphate = a 5'-end triphospho-(purine-ribonucleoside) in mRNA + GDP
Not balanced or not checked.
Compounds:
- a 5'-end (5'-triphosphoguanosine)-(purine-ribonucleoside) in mRNA (MNXM1090640; rheaG:13407)
- diphosphate (MNXM11; chebi:33019), HO7P2, charge -3, SMILES [H]OP(=O)([O-])OP(=O)([O-])[O-]
- a 5'-end triphospho-(purine-ribonucleoside) in mRNA (MNXM1090792; rheaG:13942)
- GDP (MNXM1103285; chebi:58189), C10H12N5O11P2, charge -3, SMILES NC1=NC2=C(N=CN2[C@@H]2O[C@H](COP(=O)([O-])OP(=O)([O-])[O-])[C@@H](O)[C@H]2O)C(=O)N1

The same reaction in each source database:
- Rhea 46292: a 5'-end triphospho-(purine-ribonucleoside) in mRNA + GDP + H(+) = a 5'-end (5'-triphosphoguanosine)-(purine-ribonucleoside) in mRNA + diphosphate
